Organism: Pseudomonas savastanoi pv. phaseolicola (strain 1448A / Race 6) (Pseudomonas syringae pv. phaseolicola (strain 1448A / Race 6))

Sub-pathway: acetoacetate and fumarate from L-phenylalanine
Step 4 of 6: Homogentisate 1,2-dioxygenase, gene hmgA (PSPPH_3246), UniProt Q48GS7, EC 1.13.11.5
  homogentisate + O2 = 4-maleylacetoacetate + H(+) [RHEA:15449]
  Cofactors: Fe cation
  Evidence for the pathway: by sequence model

Pathway: L-phenylalanine degradation (amino-acid degradation) in Pseudomonas savastanoi pv. phaseolicola (strain 1448A / Race 6) (Pseudomonas syringae pv. phaseolicola (strain 1448A / Race 6)).
